Pathway figure: Application of the algorithm to identify TNBC-associated genes
Paper: Molecular pathway identification using biological network-regularized logistic models. Wen Zhang, et al. BMC Genomics. 2013;14(Suppl 8):S7-S7. PMC4046566, F2
Candidate Homo sapiens genes, from OCR of the figure and alias matching: SH3GL3, ESR1, GABBR2, KIF1A, BNIPL, BCL2, MED24, ROBO1, MED1, FSCN1, PCDHA4, RCC1, PLK1, HMGA1, RARA, TLE1, NPAS2, LRP2, CCL18, NOS1AP, PRAME, RARB, GATA3, SIX3, CIT, VIM, NASP, ERBB2, FANCA, CENPE

Caption: Application of the algorithm to identify TNBC-associated genes. Genes and subnetworks of PPI associated with TNBC using TCGA breast cancer data and BioGRID PPI. Comparison of the selected genes from our proposed algorithm with those from lasso and elastic net (A). Genes and their respective subnetworks of PPI recovered by lasso (B) and our proposed Laplacian net algorithm (C). In the networks, genes having association to breast cancer reported in the literature are labeled with larger font.
